FTSJ3: innate immunity interactions
Curated in InnateDB. Organism: Homo sapiens.

- Complex of 13 interactors (physical association). anti tag coimmunoprecipitation, epithelial cell, embryonic kidney cell line, PMID 21903422
- Complex of 37 interactors (physical association). anti tag coimmunoprecipitation, epithelial cell, embryonic kidney cell line, PMID 21903422
- ZC3H3 interacts with FTSJ3 (physical association). anti bait coimmunoprecipitation, epithelial cell, embryonic kidney cell line, PMID 26186194